formaldehyde assimilation I (serine pathway) in Streptomyces coelicolor A3(2)
Subsystem of Sco-GEM, a genome-scale metabolic model of Streptomyces coelicolor A3(2). It holds 1 reaction.
The model file names no subsystems; reactions are grouped by the subsystem or pathway that their identifiers have in BiGG, VMH, KEGG or MetaCyc, so a group may be only a fragment of its pathway.

1. Tetrahydrofolate:formaldehyde condensation (spontaneous) (MTFHSs)
   Formaldehyde + 5,6,7,8-Tetrahydrofolate <=> H2O + 5,10-Methylenetetrahydrofolate  (cytoplasm)